MetaCyc pathway: L-tryptophan biosynthesis

6 reactions in ModelSEED biochemistry, ordered through shared intermediates.

1. rxn00727 | Chorismate pyruvate-lyase (amino-accepting) | L-Glutamine + Chorismate => Pyruvate + L-Glutamate + H+ + Anthranilate | EC 4.1.3.27
2. rxn00791 | N-(5-Phospho-D-ribosyl)anthranilate:pyrophosphate phosphoribosyl-transferase | Anthranilate + PRPP => PPi + N-5-phosphoribosyl-anthranilate | EC 2.4.2.18
3. rxn02508 | N-(5-Phospho-beta-D-ribosyl)anthranilate ketol-isomerase | N-5-phosphoribosyl-anthranilate <=> 1-(2-carboxyphenylamino)-1-deoxyribulose 5-phosphate | EC 5.3.1.24; dG'0 -1.6 +/- 0.3 kcal/mol (eQuilibrator)
4. rxn02507 | 1-(2-Carboxyphenylamino)-1-deoxy-D-ribulose-5-phosphate carboxy-lyase(cyclizing) | H+ + 1-(2-carboxyphenylamino)-1-deoxyribulose 5-phosphate => H2O + CO2 + Indoleglycerol phosphate | EC 4.1.1.48
5. rxn01682 | (1S,2R)-1-C-(indol-3-yl)glycerol 3-phosphate D-glyceraldehyde-3-phosphate-lyase | Indoleglycerol phosphate <=> Glyceraldehyde3-phosphate + indol | EC 4.1.2.8, 4.2.1.20; dG'0 4.6 +/- 0.0 kcal/mol (openTECR)
6. rxn00474 | L-serine hydro-lyase (adding indole; L-tryptophan-forming) | L-Serine + indol => H2O + L-Tryptophan | EC 4.2.1.122, 4.2.1.20; dG'0 -11.6 +/- 0.3 kcal/mol (eQuilibrator)

Classes: L-tryptophan Biosynthesis; Proteinogenic Amino Acid Biosynthesis; Amino Acid Biosynthesis

Contained in: superpathway of L-tryptophan biosynthesis; superpathway of aromatic amino acid biosynthesis; superpathway of chorismate metabolism